SynGO synapse annotation of Agap3
GO-CAM causal activity model. Organism: Rattus norvegicus.
Rationale: [Fig.2: "AGAP3 is found at postsynaptic sites in the adult brain" - "Using antibodies targeted against either AGAP3 N terminus or C terminus, we were able to detect all three splice variants of AGAP3. AGAP3 and CRAG were both enriched in the PSDI, II, and III fractions" - "To confirm that AGAP3 is present at postsynaptic sites as shown in the subcellular fractionation blot, endogenous staining was done in Banker cultures at 21 DIV using the AGAP3 N-terminal antibody. Anti-AGAP3 signal overlapped primarily with the postsynaptic marker PSD95 rather than the presynaptic marker vGlut, suggesting that AGAP3 and CRAG have a postsynaptic localization (Fig. 2E). Specificity of AGAP3 staining was confirmed by loss of signal with transfection of shRNA#2 to knock down the expression of AGAP3 in dissociated hippocampal cultures (Fig. 2F). Together, these data suggest that AGAP3 is present at postsynaptic sites in the adult brain."] Fig.3: "AGAP3 is a component of the NMDA receptor signaling complex" Fig.6: "AGAP3 regulates AMPA receptor trafficking through the ArfGAP domain" - "We also looked at surface/total GluA1 levels with overexpression of WT, GTPase mutant, and ArfGAP mutant and observed similar results (data not shown). In contrast to AMPA receptor staining, we did not observe statistically significant differences in surface NMDA receptor subunit NR2A levels between all conditions (Fig. 6C). Furthermore, increases in surface GluA1 observed with loss of AGAP3 expression correlated with the increased spine density (Figs. 6A, ,77A;" Fig.7: "AGAP3 and Arf6 together regulate trafficking of GluA1" Fig.8: "AGAP3 regulates trafficking of GluA1 during chemical LTP". Experimental description: - "Cortical neurons from embryonic day 18 (E18) rat pups"
Gene products: Agap3

Annotated activities:
1. activity of Agap3 [RNAi, cell-based assay, confocal microscopy, direct assay, immunodetection assay, over expression analysis: PMID 23904596]
   part of: regulation of postsynaptic membrane neurotransmitter receptor levels (occurs in glutamatergic synapse (part of cerebral cortex)) [PMID 23904596]